Text mining of the figure suggests these Homo sapiens genes: TLR2, TLR4, G6PD, IL18, SRC

Caption: NIR light and Aβ are the metabolic regulators of microglial phenotype and function. The proposed metabolic processes are based on the research in this article and from research papers focused on microglia and referenced in the text. Arg, arginase; CCO, cytochrome C oxidase; GLUT, glucose transport; G6PD, glucose-6-phosphate dehydrogenase; I-V, complexes CI-CV of electron transport chain; iNOS, inducible nitric oxide synthase; NADPH/NADP+, nicotinamide adenine dinucleotide phosphate; NO, nitric oxide; NOX, NADPH oxidase; OXPHOS, oxidative phosphorylation; PPP, pentose phosphate pathway; ROS, reactive oxygen species; Src, Src-family protein kinases; TCA, tricarboxylic acid; TLR, Toll-like receptor
Paper: Near-infrared light reduces β-amyloid-stimulated microglial toxicity and enhances survival of neurons: mechanisms of light therapy for Alzheimer’s disease. Yurii V. Stepanov, et al. Alzheimers Res Ther. 2022;14:84. PMC9206341, F8
Pathway figure: Near-infrared light reduces Beta-amyloid-stimulated microglial toxicity and enhances survival of neurons: mechanisms of light therapy for Alzheimer’s disease
